Hormonally Induced Hepatocellular Carcinoma in Diabetic Wild Type and Carbohydrate Responsive Element Binding Protein Knockout Mice
Hormonally Induced Hepatocellular Carcinoma in Diabetic Wild Type and Carbohydrate Responsive Element Binding Protein Knockout Mice. Vincent Nuernberger, et al. Cells. 2021 Oct;10(10):2787. PMC8534692, F7

Schematic representation of the deregulated genes involved in different metabolic pathways in hormonally induced HCC. Enriched genes mentioned in each pathway are selected from heatmap (A). Shown in red are the transcripts that displayed upregulated expression in tumors formed in wild type mice, while blue indicates downregulated genes in knockout tumor.

Candidate Homo sapiens genes, from OCR of the figure and alias matching: FABP1, HK3, HKDC1, SLC2A5, PGAM1, ACSS1, ACSS3, ACY1, ACOT12, MOGAT2, SOAT1, SC5D, MSMO1, NSDHL, FDFT1, NPC1
Candidate Mus musculus genes, from OCR of the figure and alias matching: fa, Fabp1, Hk3, Hkdc1, Slc2a5, Pgam1, Acss1, Acss3, Acy1, Cyp4a12a, Cyp4a12b, Acot12, Acaa1b, Tag, Mogat2, Scd2, Soat1, Sc5d, Msmo1, Nsdhl, Cyp51, Fdft1, Npc1
